Organism: Homo sapiens
EC: 2.7.1.11

Function:
Catalyzes the third step of glycolysis, the phosphorylation of fructose-6-phosphate (F6P) by ATP to generate fructose-1,6-bisphosphate (FBP) and ADP.

Reactions catalysed:
Fructose 6-phosphate + Adenosine triphosphate => Fructose 1,6-bisphosphate + Hydrogen Ion + Adenosine diphosphate

Enzyme or complex: ATP-dependent 6-phosphofructokinase (6-phosphofructokinase type C, PFKP, UniProt Q01813)